Regulator: TMEM119 (transmembrane protein 119)
Species: Homo sapiens
Database: CollecTRI2
Regulator class: other regulator or complex
Content: signed links from curated resources and from text mining of abstracts (ExTRI2); counts in brackets are statements of an increase or a decrease

Activated targets (5):
- SP7 (Sp7 transcription factor): GOA; PMID 22416756
- SPP1 (secreted phosphoprotein 1): GOA; PMID 22416756
- RUNX2 (RUNX family transcription factor 2): GOA; PMID 22416756
- COL1A1 (collagen type I alpha 1 chain): GOA; PMID 22416756
- BMP2 (bone morphogenetic protein 2): GOA; PMID 22579779
